An enzyme class
Reactions measured:
- UDP-D-xylose + Glc-beta-Ser(53)-EGF-like domain of bovine factor IX(45-87) <-> UDP + Xyl-alpha(1-3)Glc-beta-Ser(53)-EGF-like domain of bovine factor IX(45-87)
- UDP-D-xylose + 2-(Pyridin-2-ylamino)ethyl beta-D-glucopyranoside <-> UDP + 2-(Pyridin-2-ylamino)ethyl 3-O-alpha-D-xylopyranosyl-beta-D-glucopyranoside

EC 2.4.2.42, UDP-D-xylose:beta-D-glucoside alpha-1,3-D-xylosyltransferase (SABIO-RK enzyme)
Other names: UDP-D-xylose:beta-D-glucoside alpha-1,3-D-xylosyltransferase; beta-glucoside alpha-1,3-xylosyltransferase
Class: Transferases > Glycosyltransferases > Pentosyltransferases